PCGF1: pathway-derived functional interactions
Reactome functional interaction network. Organism: Homo sapiens.

- PCGF1 is acted on by [expression control] SUZ12.